ModelSEED model template for microbial. Each reaction is followed by the functional roles that bring it into a model.

NAD + Sorbitol <=> NADH + H+ + D-Fructose (rxn00634; conditional)
  requires: Sorbitol dehydrogenase (EC 1.1.1.14) OR L-iditol 2-dehydrogenase (EC 1.1.1.14) OR D-iditol 2-dehydrogenase (EC 1.1.1.15)
ATP + D-Fructose <=> ADP + H+ + D-fructose-1-phosphate (rxn00627; conditional)
ATP + D-fructose-1-phosphate <=> ADP + H+ + D-fructose-1,6-bisphosphate (rxn01492; conditional)
  requires: Tagatose-6-phosphate kinase (EC 2.7.1.144) AND 1-phosphofructokinase (EC 2.7.1.56)
H2O + GDP-mannose <=> 2 H+ + GMP + D-Mannose1-phosphate (rxn00639; conditional)
NADP + Sorbitol <=> NADPH + D-Glucose + H+ (rxn01310; conditional)
  requires: aldehyde reductase (EC 1.1.1.21)
L-Rhamnose <=> L-Rhamnulose (rxn01761; conditional)
  requires: L-rhamnose isomerase (EC 5.3.1.14)
ATP + L-Rhamnulose <=> ADP + H+ + L-Rhamnulose 1-phosphate (rxn02161; conditional)
  requires: Rhamnulokinase (EC 2.7.1.5)
L-Rhamnulose 1-phosphate <=> Glycerone-phosphate + L-Lactaldehyde (rxn01621; conditional)
  requires: (Predicted lactaldehyde dehydrogenase (EC 1.2.1.22) AND Predicted rhamnulose-1-phosphate aldolase (EC 4.1.2.19)) OR Rhamnulose-1-phosphate aldolase (EC 4.1.2.19)
2-Dehydro-3-deoxy-L-rhamnonate <=> Pyruvate + L-Lactaldehyde (rxn01619; conditional)
L-Fuculose1-phosphate <=> Glycerone-phosphate + L-Lactaldehyde (rxn01620; conditional)
  requires: L-fuculose phosphate aldolase (EC 4.1.2.17)
D-fructose-1-phosphate <=> Glycerone-phosphate + D-Glyceraldehyde (rxn01870; conditional)
  requires: Fructose-bisphosphate aldolase class II (EC 4.1.2.13)
ATP + D-Glyceraldehyde <=> ADP + H+ + Glyceraldehyde3-phosphate (rxn00780; conditional)
L-Rhamnose <=> L-Rhamnofuranose (rxn01762; gapfilling)
NAD + L-Rhamnofuranose <=> NADH + H+ + L-Rhamno-1,4-lactone (rxn02770; conditional)
  requires: L-rhamnose 1-dehydrogenase (EC 1.1.1.173)
H2O + L-Rhamno-1,4-lactone <=> H+ + L-Rhamnonate (rxn02675; conditional)
  requires: L-rhamnono-1,4-lactonase (EC 3.1.1.65)
L-Rhamnonate <=> H2O + 2-Dehydro-3-deoxy-L-rhamnonate (rxn02676; conditional)
H2O + ADP-mannose <=> AMP + 2 H+ + D-Mannose1-phosphate (rxn01936; conditional)
FAD + Sorbitol <=> L-Sorbose + FADH2 (rxn02092; conditional)
  requires: D-sorbitol dehydrogenase (acceptor) (EC 1.1.99.21)
L-Sorbose + Protein N-pros-phosphohistidine <=> L-Sorbose 1P + Protein histidine (rxn06578; conditional)
NADPH + H+ + L-Sorbose 1P <=> NADP + D-glucitol 6-phosphate (rxn02313; conditional)
  requires: L-sorbose 1-phosphate reductase (EC 1.1.1.-)
NAD + D-glucitol 6-phosphate <=> NADH + H+ + D-fructose-6-phosphate (rxn03886; conditional)
  requires: Sorbitol-6-phosphate 2-dehydrogenase (EC 1.1.1.140) OR sorbitol-6-phosphate 2-dehydrogenase (EC 1.1.1.140)
ATP + D-fructose-6-phosphate <=> ADP + H+ + D-Fructose 2,6-bisphosphate (rxn01971; conditional)
  requires: 6-phosphofructo-2-kinase (EC 2.7.1.105)
H2O + D-Fructose 2,6-bisphosphate <=> Phosphate + beta-D-Fructose 2-phosphate (rxn01969; conditional)
H2O + beta-D-Fructose 2-phosphate <=> Phosphate + D-Fructose (rxn00632; conditional)
D-Fructose + Protein N-pros-phosphohistidine <=> D-fructose-1-phosphate + Protein histidine (rxn06348; conditional)
ATP + D-fructose-1-phosphate => ADP + H+ + beta-D-Fructose 1,6-bisphosphate (rxn33698; gapfilling)
PPi + beta-D-Fructose 6-phosphate <=> Phosphate + H+ + beta-D-Fructose 1,6-bisphosphate (rxn15298; conditional)
L-Fucose <=> L-Fuculose (rxn02263; conditional)
  requires: L-fucose isomerase (EC 5.3.1.25) OR arabinose isomerase (EC 5.3.1.3)
ATP + L-Fuculose <=> ADP + H+ + L-Fuculose1-phosphate (rxn02319; conditional)
  requires: L-fuculokinase (EC 2.7.1.51)
ATP + D-Allose <=> ADP + H+ + D-Allose 6-phosphate (rxn02552; conditional)
D-Allose 6-phosphate <=> Allulose 6-phosphate (rxn08113; conditional)
Allulose 6-phosphate <=> D-fructose-6-phosphate (rxn08118; conditional)
L-Fuconate <=> H2O + 2-Dehydro-3-deoxy-L-fuconate (rxn02617; conditional)
  requires: L-fuconate dehydratase (EC 4.2.1.68)
GDP-mannose + 3-Phosphoglycerate <=> GDP + H+ + 2-(alpha-D-Mannosyl)-3-phosphoglycerate (rxn04021; conditional)
H2O + 2-(alpha-D-Mannosyl)-3-phosphoglycerate <=> Phosphate + alpha-Mannosylglycerate (rxn04037; conditional)
Sorbitol + Protein N-pros-phosphohistidine <=> D-glucitol 6-phosphate + Protein histidine (rxn06983; conditional)
NAD + D-glucitol 6-phosphate <=> NADH + H+ + beta-D-Fructose 6-phosphate (rxn15354; conditional)
ATP + D-Fructose => ADP + H+ + beta-D-Fructose 6-phosphate (rxn15081; conditional)
Allulose 6-phosphate <=> beta-D-Fructose 6-phosphate (rxn15899; gapfilling)
NAD + L-Fucose <=> NADH + H+ + L-Fucono-1,5-lactone (rxn14044; conditional)
  requires: D-threo-aldose 1-dehydrogenase (EC 1.1.1.122)
H2O + Levan <=> D-Fructose (rxn15088; conditional)
NAD + D-Mannitol <=> NADH + H+ + D-Fructose (rxn00629; conditional)
  requires: Multiple polyol-specific dehydrogenase (EC 1.1.1.-) OR D-arabinitol 4-dehydrogenase (EC 1.1.1.11) OR mannitol 2-dehydrogenase (EC 1.1.1.67)
NADP + D-Mannitol <=> NADPH + H+ + D-Fructose (rxn00630; conditional)
  requires: mannitol 2-dehydrogenase (NADP+) (EC 1.1.1.138)
D-Mannose <=> D-Fructose (rxn00636; conditional)
alpha-D-Mannose <=> D-Fructose (rxn15085; gapfilling)
beta-D-Mannose <=> D-Fructose (rxn15086; gapfilling)
alpha-D-Glucose <=> D-Fructose (rxn15087; conditional)
GDP + Mannan => GDP-mannose (rxn15089; conditional)
H2O + 1,4-beta-D-Mannan <=> 2 D-Mannose (rxn15182; conditional)
  requires: beta-mannosidase (EC 3.2.1.25)
H2O + 1,4-beta-D-Mannan <=> 2 alpha-D-Mannose (rxn15183; gapfilling)
H2O + 1,4-beta-D-Mannan <=> 2 beta-D-Mannose (rxn15184; gapfilling)
beta-L-Rhamnose <=> L-Rhamnulose (rxn15337; gapfilling)
alpha-L-Rhamnose <=> L-Rhamnulose (rxn15338; gapfilling)
beta-L-Rhamnose <=> L-Rhamnofuranose (rxn15339; gapfilling)
alpha-L-Rhamnose <=> L-Rhamnofuranose (rxn15340; gapfilling)
H2O + L-2,4-diketo-3-deoxyrhamnonate => Pyruvate + H+ + L-Lactate (rxn22386; gapfilling)
NADP + Sorbitol <=> NADPH + H+ + alpha-D-Glucose (rxn34768; gapfilling)
H2O => alpha-D-Mannose (rxn35562; gapfilling)
H2O => beta-D-Mannose (rxn35563; gapfilling)
2 Cytochrome c3+ + D-Mannitol <=> D-Fructose + 2 Cytochrome c2+ (rxn00626; conditional)
  requires: mannitol dehydrogenase (cytochrome) (EC 1.1.2.2)
H2O + D-mannitol, 1-(dihydrogenphosphate) <=> Phosphate + D-Mannitol (rxn01560; conditional)
D-Mannitol + Protein N-pros-phosphohistidine <=> Protein histidine + D-mannitol, 1-(dihydrogenphosphate) (rxn06224; conditional)
H2O + D-Fructose 2,6-bisphosphate <=> Phosphate + beta-D-Fructose 6-phosphate (rxn15361; conditional)

Name of this pathway: Fructose and mannose metabolism